Phenylphosphonothioic Acid, 2-Ethyl 2-(4-Nitrophenyl) Ester
Mus musculus, Comparative Toxicogenomics Database, MeSH D004849

Interactions in context:
- Phenylphosphonothioic Acid, 2-Ethyl 2-(4-Nitrophenyl) Ester binds to and results in increased activity of NR1I2 protein (PMID 21115097)
